Role of miRNAs in the host–pathogen interaction
The Role of MicroRNA in the Airway Surface Liquid Homeostasis. Nilay Mitash, et al. Int J Mol Sci. 2020 Jun;21(11):3848. PMC7312818, F3

Role of miRNAs in the host–pathogen interaction. (A) Toll-like receptors (TLRs) engage with the pathogen-associated molecular patterns (PAMP) and activate the transcription factor nuclear factor-κB (NF-κB) in the host cell. (B) miRNA directly targets the mRNA of retroviruses in host cells. (C) miRNA participates in defense mechanisms and targets the genomic replication of viral DNA. (D) LPS inhibits miR-149, a direct inhibitor of MyD88, allowing activation of inflammation via the MyD88/IRAK/TRAF6 signaling pathway and expression of IL-8 in the CF airway. (E) Viral stimulated miR-144 and miR-146a target the TRAF6 signaling pathway to counteract the interferon defense responses in the human airway. (F) miRNA activated by NF-κB targets proteins that inhibit the PI3K/Akt signaling pathway to activate inflammation via IL-8. (G) Immune cells such as T helper cells can increase the expression of miRNAs against viral mRNA as defense mechanisms. (H) miRNA can also be transported from one cell to other cells through extracellular vesicles and could target ion channel proteins such as CFTR (I). ACE2: Angiotensin-converting enzyme-2; SARS-CoV-2: Severe acute respiratory syndrome coronavirus 2; PAMPs: Pathogen-associated molecular patterns; TLRs: Toll-like receptors; LPS: Lipopolysaccharide; NF-κB: nuclear factor-κB; MyD88: Myeloid differentiation primary response 88; IRAK: interleukin-1 receptor-associated kinase; TRAF6: tumor necrosis factor receptor-associated factor 6; H1N1: A subtype of Influenza A virus; HIV: Human immunodeficiency virus; miR/miRNA: micro RNA; mRNA: messenger RNA; IL-8: Interleukin-8; CFTR: Cystic fibrosis transmembrane conductance regulator; CD4: Cluster of differentiation 4; PI3K: Phosphoinositide 3-kinases; Akt: Protein kinase B (a serine/threonine-specific protein kinase).

Candidate Homo sapiens genes, from OCR of the figure and alias matching: ACE2, MIR466, MIR4661, CFTR, MYD88, TRAF6, CD4
